Possible Homo sapiens genes, matched automatically to the figure's text: EGFR, AHR, ARNT

Caption: Schematic illustration of the remote metabolite sensing and signaling pathway as an effective OAT1 regulation mechanism to maintain plasma indoxyl sulfate levels by controlling their secretion. Proximal tubule cells in kidneys sense elevated uremic toxin levels through epidermal growth factor (EGF) receptors and down-stream signaling to induce their secretion by upregulating the organic anion transporter 1 (OAT1) via AhR and EGFR signaling, controlled by miR-223. Concomitantly produced reactive oxygen species (ROS) control OAT1 activity, balanced by the glutathione pathway, as confirmed by cellular metabolomic profiling (from []).
Paper: The Dual Roles of Protein-Bound Solutes as Toxins and Signaling Molecules in Uremia. Rosalinde Masereeuw. Toxins (Basel). 2022 Jun;14(6):402. PMC9230939, F2
Pathway figure: Dual Roles of Protein-Bound Solutes as Toxins and Signaling Molecules in Uremia
